DNA repair protein NreA
KEGG ortholog K22585
Symbol: nreA

Functional classification:
* KEGG Orthology (KO) > Brite Hierarchies > Protein families: genetic information processing > DNA repair and recombination proteins
* DNA repair and recombination proteins > Prokaryotic type > Other factors with a suspected DNA repair function > Others

Cross-references:
* COG: COG1602

References:
* Giroux X and MacNeill SA. A novel archaeal DNA repair factor that acts with the UvrABC system to repair mitomycin C-induced DNA damage in a PCNA-dependent manner. Mol Microbiol 99:1-14 (2016) doi:10.1111/mmi.13210
